# LysX regulon

Organism: Desulfovibrio vulgaris str. Miyazaki F
Source: RegPrecise 3
Regulator type: Transcription factor
Size: 4 genes in 3 operons
Method: comparative genomics reconstruction; positions are relative to the first gene's start codon

Regulated operons:
Operon lysX-lysA-2
  Site: GTAGTACCAATCAGTACCAC at -265 (score 6.1)
  lysX (DvMF_1011): Transcriptional regulator, TrmB family
  lysA-2 (DvMF_1010): Diaminopimelate decarboxylase (EC 4.1.1.20)
Operon mviN-1
  Site: GTGGTTTCGTATAGTACCAC at -328 (score 5.6)
  mviN-1 (DvMF_3067): integral membrane protein MviN
Operon DvMF_3066
  Site: GTGGTACTATACGAAACCAC at -529 (score 5.6)
  DvMF_3066: hypothetical protein

Biological process: Lysine biosynthesis
Regulator family: TrmB
Regulator locus tag: DvMF_1011
Regulog: LysX - Desulfovibrionales
